methanogenesis from H2 and CO2

9 reactions in ModelSEED biochemistry, ordered through shared intermediates.

1. 5,10-Methenyltetrahydromethanopterin 10-hydrolase (decyclizing) (rxn02480): H2O + 5,10-Methenyltetrahydromethanopterin <=> H+ + 5-Formyl-H4MPT. EC 3.5.4.27
2. hydrogen:N5,N10-methenyltetraydromethanopterin oxidoreductase (rxn06696): 5,10-Methenyltetrahydromethanopterin + H2 <=> H+ + 5,10-Methylenetetrahydromethanopterin. EC 1.12.98.2
3. formylmethanofuran:(acceptor) oxidoreductase (rxn19729): H2O + Acceptor + Formyl-methanofurans <=> CO2 + 4 H+ + Donor-H2 + Methanofurans. EC 1.2.99.5
4. unnamed reaction (rxn46184): H2O + Formyl-methanofurans + 2 Oxidized-ferredoxins <=> CO2 + H+ + Methanofurans + 2 Reduced-ferredoxins. EC 1.2.7.12
5. 5-Methyl-5,6,7,8-tetrahydromethanopterin:2-mercaptoethanesulfonate 2-methyltransferas (rxn03020): CoM + 5-Methyl-H4MPT => H4MPT + Methyl CoM. EC 2.1.1.86
6. formylmethanofuran-tetrahydromethanopterin formyltransferase (rxn17445): H+ + H4MPT + Formyl-methanofurans <=> 5-Formyl-H4MPT + Methanofurans. EC 2.3.1.101
7. methylene-H4MPT reductase (rxn20192): 5-Methyl-H4MPT + Oxidized-Factor-F420 <=> 5,10-Methylenetetrahydromethanopterin + Reduced-Factor-F420. EC 1.5.98.2, 1.5.99.11
8. unnamed reaction (rxn44838): H+ + H4MPT + Formyl-methanofurans <=> Methanofurans. EC 2.3.1.101
9. unnamed reaction (rxn45838): H4MPT => CoM + 5-Methyl-H4MPT. EC 2.1.1.86

Classes: Anaerobic Respiration; ; Generation of Precursor Metabolite and Energy

Contained in: superpathway of methanogenesis; Methanogenesis